Text mining of the figure suggests these Homo sapiens genes: IRS1, RAC1, PDK1, MLST8, MTOR, RICTOR, TSC1, TSC2, APC, TBC1D7, GSK3B, RHEB, ULK1, GRB10

Caption: PP2A negatively regulates the mTOR signaling pathway. The mTOR complexes are colored blue. Proteins involved in mTOR inhibition and activation are colored red and green, respectively with PP2A in purple. Downstream factors inhibiting and stimulating growth are colored magenta and teal, respectively. Growth factors stimulate the mTOR pathway via inhibiting the function of the TSC complex that inhibits mTOR activation. Wnt signaling can inhibit the TSC complex or directly stimulate mTORC2. Amino acids can also stimulate mTOR activity. PP2A inhibits the mTOR pathway by inhibiting IRS1 in the insulin signaling pathway or MAP4K3 in the amino acid pathway, or by inhibiting AKT function. PP2A can also reverse mTOR phosphorylation of S6K. Figure adapted from Shimobayshi & Hall (2014). (see colour version of this figure at www.informahealthcare.com/bmg).
Paper: PP2A as a master regulator of the cell cycle. Nathan Wlodarchak, et al. Crit Rev Biochem Mol Biol. ;51(3):162-184. PMC4905575, Figure 4
Pathway figure: PP2A negatively regulates the mTOR signaling pathway
